MNXR167662: reaction in the MetaNetX namespace

Reaction: (3R)-hydroxy-(12Z,15Z,18Z,21Z,24Z,27Z)-triacontahexaenoyl-CoA + NADP(+) = 3-oxo-(12Z,15Z,18Z,21Z,24Z,27Z)-triacontahexaenoyl-CoA + H(+) + NADPH
Mass and charge balanced.

The same reaction in each source database:
- Rhea 39599: 3-oxo-(12Z,15Z,18Z,21Z,24Z,27Z)-triacontahexaenoyl-CoA + NADPH + H(+) = (3R)-hydroxy-(12Z,15Z,18Z,21Z,24Z,27Z)-triacontahexaenoyl-CoA + NADP(+)
